Pathway: cytochrome c assembly
Organism: Bacillus licheniformis (strain ATCC 14580 / DSM 13 / JCM 2505 / CCUG 7422 / NBRC 12200 / NCIMB 9375 / NCTC 10341 / NRRL NRS-1264 / Gibson 46)

Class: Protein modification

Member: Thiol-disulfide oxidoreductase ResA, gene resA (BLi02461), UniProt Q65HX8
  Location: Cell membrane; Single-pass type II membrane protein
  Function: Thiol-disulfide oxidoreductase which is required in disulfide reduction during c-type cytochrome synthesis. May accept reducing equivalents from CcdA, leading to breakage of disulfide bonds in apocytochrome c; following this reduction heme can be covalently attached.
  Evidence for the pathway: by sequence model
